Pathway figure: Estrogen Receptors as Molecular Targets of Endocrine Therapy for Glioblastoma
Paper: Estrogen Receptors as Molecular Targets of Endocrine Therapy for Glioblastoma. Andrea Magali González-Mora, et al. Int J Mol Sci. 2021 Nov;22(22):12404. PMC8626012, F2

Caption: Genomic and non-genomic pathways of estrogen receptors (ERs). ERs can act through genomic pathways and nongenomic pathways. The nongenomic pathways may also result in the transcriptional activation of genes. (1) Classic pathway: dimerization of ERs triggered by the binding of E2, followed by nuclear translocation to regulate the transcriptional activity of genes bearing the estrogen response element (ERE). (2) ER activity independent of ERE: the recognition of promoters result from the protein−protein interaction of ERs with other transcription factors (TF). (3) Ligand-independent activity: the binding of growth factors to membrane receptors triggers protein kinase cascades that activate ERs by phosphorylation, promoting their nuclear translocation and recognition of the ERE in target genes. (4) Nongenomic pathway: the binding of the ligand causes mER and GPER1 to initiate signaling pathways, which promote the activation of enzymes and transcriptional factors that can regulate the transcription of diverse genes. ER, estrogen receptors; mER, membrane estrogen receptors; TF, transcription factor; ERE, estrogen response element; non-ERE, other transcription factors distinct from ERE; P, phosphorylated receptor; G, G protein-coupled receptor; GPER, G protein-coupled estrogen receptor; cav, caveolin.
